Kinetic measurements of one enzymatic reaction
Enterococcus hirae: serine-type D-Ala-D-Ala carboxypeptidase (EC 3.4.16.4), pbp5 (Q59439). Source: The exchange reaction of peptides R-D-alanyl-D-alanine with D-[14C]alanine to R-D-alanyl-D-[14C]alanine and D-alanine, catalysed by the membranes of Streptococcus faecalis ATCC 9790 (PMID 16752).
  forward direction; rate law Michaelis-Menten; pH 10, 37 °C; Km((Ac)2-L-Lys-D-Ala-D-Ala) 0.011 M, Vmax 5.5e-07 mol s^-1 g^-1
  forward direction; rate law Michaelis-Menten; pH 6, 37 °C; Vmax 3.333e-07 mol s^-1 g^-1, Km((Ac)2-L-Lys-D-Ala-D-Ala) 0.004 M
Enterococcus hirae: serine-type D-Ala-D-Ala carboxypeptidase (EC 3.4.16.4), pbp5 (Q59439). Source: Interactions between beta-lactam antibiotics and isolated membranes of Streptococcus faecalis ATCC 9790 (PMID 405216).
  forward direction; inhibited by Penicillin V
  forward direction; inhibited by Penicillin G
  forward direction; inhibited by Ampicillin
  forward direction; inhibited by Carbenicillin
  forward direction; inhibited by Oxacillin
  forward direction; inhibited by Cloxacillin
  forward direction; inhibited by Methicillin
Ochrobactrum anthropi: serine-type D-Ala-D-Ala carboxypeptidase (EC 3.4.16.4), dap (Q9ZBA9). Source: Specificity inversion of Ochrobactrum anthropi D-aminopeptidase to a D,D-carboxypeptidase with new penicillin binding activity by directed mutagenesis (PMID 16131658).
  forward direction
  forward direction; inhibited by Nitrocefin
  values for mutant DAP-475G487, pH 8.0, 37.0 °C: Km((Ac)2-L-Lys-D-Ala-D-Ala) 0.2 M, kcat((Ac)2-L-Lys-D-Ala-D-Ala) 0.09 s^-1, kcat/Km((Ac)2-L-Lys-D-Ala-D-Ala) 0.45 M^-1 s^-1
  values for mutant DAP-475G487-N275R, pH 8.0, 37.0 °C: Km((Ac)2-L-Lys-D-Ala-D-Ala) 0.049 M, kcat((Ac)2-L-Lys-D-Ala-D-Ala) 0.62 s^-1, kcat/Km((Ac)2-L-Lys-D-Ala-D-Ala) 13 M^-1 s^-1

Reaction: H2O + (Ac)2-L-Lys-D-Ala-D-Ala <-> D-Alanine + (Ac)2-L-Lys-D-Ala (SABIO-RK)